Pathway figure: Proposed renoprotective mechanism of TQ
Paper: Integrating Metabolomics and Network Pharmacology to Reveal the Mechanism of Thymoquinone Alleviating Renal Interstitial Fibrosis in UUO Mice. Yuanqing Liu, et al. Int J Mol Sci. 2026 Jun;27(11). PMC13257271, F8
Candidate Mus musculus genes, from OCR of the figure and alias matching: Rictor, Mtor, Deptor, Il1

Caption: Schematic diagram of the proposed renoprotective mechanism of TQ. As illustrated in the diagram, TQ may exert its renoprotective effects through two main mechanisms. Primarily, it inhibits the phosphorylation of AKT within the PI3K/AKT signaling pathway. This inhibition leads to the downregulation of gene expression for Col1a1, α-SMA, and fibronectin, thereby suppressing fibroblast activation and reducing ECM collagen deposition. Concurrently, TQ downregulates the expression of pro-inflammatory cytokines, thereby exerting anti-inflammatory effects. Together, these actions contribute to the renoprotective effects of TQ
